Formylmethanofuran + H2O <=> Formate + Methanofuran
KEGG reaction R08060

## Equation
Formylmethanofuran + H2O <=> Formate + Methanofuran

## Compounds
H2O (C00001, H2O)
Formate (C00058, CH2O2)
Methanofuran (C00862, C34H44N4O15)
Formylmethanofuran (C01001, C35H44N4O16)

## Substrate-product pairs
Methanofuran / Formylmethanofuran (RC00197)
Formate / Formylmethanofuran (RC00323)

## Pathways
Methane metabolism (map00680)
Metabolic pathways (map01100)
Microbial metabolism in diverse environments (map01120)
Carbon metabolism (map01200)

## Enzymes
1.2.99.6 carboxylate reductase (EC 1.2.7.12)

## Orthologs
formylmethanofuran dehydrogenase subunit A (fwdA, fmdA, K00200)
formylmethanofuran dehydrogenase subunit B (fwdB, fmdB, K00201)
formylmethanofuran dehydrogenase subunit C (fwdC, fmdC, K00202)
formylmethanofuran dehydrogenase subunit D (fwdD, fmdD, K00203)
4Fe-4S ferredoxin (fwdH, K00204)
4Fe-4S ferredoxin (fwdF, fmdF, K00205)
4Fe-4S ferredoxin (fwdG, K11260)
formylmethanofuran dehydrogenase subunit E (fwdE, fmdE, K11261)

## Comment
fhc

## Cross-references
RHEA: 24689
